RPL27: innate immunity interactions
Curated in InnateDB. Organism: Homo sapiens.

- RNF2 (RING1B) physically associates with RPL27 (physical association). anti bait coimmunoprecipitation, epithelial cell, prostate gland, PMID 24457600